The Daptomycin (Daptomycin) Family (TC 1.D.15)
==============================================

Transporter Classification Database family. Class 1: Channels/Pores; subclass 1.D: Non-Ribosomally Synthesized Channels.

Daptomycin, DAP, a cyclic lipopeptide produced by Streptomyces roseosporus, is the active ingredient of Cubicin (daptomycin-for-injection), a first-in-class antibiotic approved for treatment of skin and skin-structure infections caused by Gram-positive pathogens and bacteremia and endocarditis caused by Staphylococcus aureus, including methicillin-resistant strains (Hawkey, 2008; Nguyen et al., 2006). It has a novel mechanism of action: disruption of the functional but not structural integrity of the Gram positive plasma membrane (PM). Daptomycin undergoes calcium-dependent membrane insertion forming pores, resulting in leakage of intracellular ions, including potassium, and a loss of membrane potential (van Bronswijk, 2007). Membrane permeabilization requires both calcium and phosphatidylglycerol (PG) in the target membrane. The protein oligomerizes in the membrane to form the pore with 4 subunits in the outer leaflet and 4 in the inner leaflet (Muraih et al., 2011). The octamer is probably the functional transmembrane pore, and fatty acyl residues may prevent pore formation by preventing the alignment of tetramers across the two membrane leaflets (Beriashvili et al. 2018).

Daptomycin's bactericidal action involves calcium-dependent binding to membranes containing phosphatidylglycerol, followed by the formation of membrane-associated oligomers. Bacteria exposed to daptomycin undergo membrane depolarization, suggesting the formation of pores. Zhang et al. 2014 used a liposome model to detect and characterize the permeability properties of the daptomycin pores. Permeabilities were highest for Na+, K+, and other alkali metal ions. Permeability was approximately two-fold lower for Mg++, and lower still for organic cations such as choline and hexamethonium. Anions were excluded, as was the zwitterion cysteine. Under typical in vivo conditions, depolarization is probably due to sodium influx.

Daptomycin treatment alters the regulation of cell division, but not its underlying biochemistry. Septal placement in bacteria is negatively regulated, and new synthesis is blocked at all sites except the midline. Daptomycin treatment may displace the factors that normally block inappropriate synthesis. Disruption of cell division may be a result of ion leakage and depolarization. Alternatively, the insertion of daptomycin into the cytoplasmic membrane may impair cross-talk between the membrane and the cell wall. (Cotroneo et al., 2004).

Daptomycin and related acidic cyclic lipopeptide antibiotics have ten amino acids in the ring, and exocyclic tails containing one or three amino acids. The N-termini of the exocyclic amino acids are generally coupled to long chain fatty acids (Baltz, 2008). Biosynthesis is initiated by the coupling of fatty acids to the N-terminal amino acids, followed by the coupling of the remaining amino acids by nonribosomal peptide synthetase (NRPS) mechanisms, then cyclization and release of the lipopeptides. The biosynthetic genes for daptomycin, calcium dependent antibiotic (CDA), A54145 and friulimicin have been cloned, sequenced, analyzed bioinformatically, and in some cases, studied genetically or biochemically. The information on the organization and expression of the NRPS and other genes has been exploited to generate combinatorial libraries of hybrid lipopeptide antibiotics related to daptomycin, including several compunds with very good antibacterial activities (Baltz, 2008).

The reaction catalyzed by Daptomycin is:

small molecules (in) ⇌ small molecules (out)